MetR regulon
Actinobacillus succinogenes 130Z, RegPrecise 3

Biological process: Methionine biosynthesis
Effector: Homocysteine
Regulator family: LysR
Regulator locus tag: Asuc_1680
Regulog: MetR - Pasteurellales
Regulator type: Transcription factor
Regulation mode: repressor (activator)
Size: 2 genes in 2 operons
Method: comparative genomics reconstruction; positions are relative to the first gene's start codon

Regulated operons:
Operon metE2
  Sites: ATGAATCCGTTTCAT at -105 (score 4.8); ATTAAAACTATTCAT at -30 (score 4.9)
  metE2 (Asuc_1191): Methionine synthase II, vitamin-B12 independent (EC 2.1.1.14)
Operon metE2-2
  Site: ATGAATTGAATTCAT at -128 (score 5.3)
  metE2-2 (Asuc_0713): Methionine synthase II, vitamin-B12 independent (EC 2.1.1.14)
